Reaction: Chondroitin 4-sulfate <-> 4-Deoxy-beta-D-gluc-4-enuronosyl-(1,3)-N-acetyl-D-galactosamine 4-sulfate (SABIO-RK)

Bacteroides thetaiotaomicron: chondroitin-sulfate-ABC exolyase (EC 4.2.2.21).
  Chondroitin 4-sulfate => 4-Deoxy-beta-D-gluc-4-enuronosyl-(1,3)-N-acetyl-D-galactosamine 4-sulfate; rate law Michaelis-Menten; recombinant; pH 7.6, 37 °C; concentration(unknown compound) 0.0005 mg/ml, kcat/Km(Chondroitin 4-sulfate) 3.958e+06 M^-1 s^-1, concentration(Chondroitin 4-sulfate) 0.1 to 5 mg/ml, Km(Chondroitin 4-sulfate) 6.7e-05 ± 1e-06 M, kcat 263.2 ± 3.967 s^-1
Bacteroides thetaiotaomicron: chondroitin-sulfate-ABC exolyase (EC 4.2.2.21), chonabc (C5G6D7). Source: Composite active site of chondroitin lyase ABC accepting both epimers of uronic acid (PMID 18227125).
  Chondroitin 4-sulfate => 4-Deoxy-beta-D-gluc-4-enuronosyl-(1,3)-N-acetyl-D-galactosamine 4-sulfate; rate law Michaelis-Menten; recombinant; pH 7.6, 37 °C; kcat/Km(Chondroitin 4-sulfate) 3.928e+06 M^-1 s^-1, kcat 263.2 ± 4 s^-1, concentration(Chondroitin 4-sulfate) 0.1 to 5 mg/ml, Km(Chondroitin 4-sulfate) 6.7e-05 ± 1e-06 M
  Chondroitin 4-sulfate => 4-Deoxy-beta-D-gluc-4-enuronosyl-(1,3)-N-acetyl-D-galactosamine 4-sulfate